Regulon: SdhR regulon
Organism: Ralstonia pickettii 12J
Source: RegPrecise 3
Regulator type: Transcription factor
Size: 16 genes in 8 operons
Method: comparative genomics reconstruction; positions are relative to the first gene's start codon
Biological process: Tricarboxylic acid cycle
Regulator family: GntR/Others
Regulator locus tag: Rpic_2152
Regulog: SdhR - Ralstonia

Regulated operons:
Operon sdhR-sdhC-sdhD-sdhA-sdhB-COG2938-gltA
  Site: TCTTCTGTCTTATATAAGACATAAGA at -80 (score 7.7)
  sdhR (Rpic_2152): Transcriptional regulator of TCA cycle, GntR family
  sdhC (Rpic_2151): Succinate dehydrogenase cytochrome b-556 subunit
  sdhD (Rpic_2150): Succinate dehydrogenase hydrophobic membrane anchor protein
  sdhA (Rpic_2149): Succinate dehydrogenase flavoprotein subunit (EC 1.3.99.1)
  sdhB (Rpic_2148): Succinate dehydrogenase iron-sulfur protein (EC 1.3.99.1)
  COG2938 (Rpic_2147): succinate dehydrogenase iron-sulfur subunit
  gltA (Rpic_2146): Citrate synthase (si) (EC 2.3.3.1)
Operon mdh-citE-prpB2
  Site: TCTTATGTCTTATATAAGACAGAAGA at -298 (score 7.7)
  mdh (Rpic_2153): Malate dehydrogenase (EC 1.1.1.37)
  citE (Rpic_2154): Citrate lyase beta chain (EC 4.1.3.6)
  prpB2 (Rpic_2155): 2-methylisocitrate lyase (EC 4.1.3.30)
Operon aceA2
  Site: TCTTATGTCTTATATAAGACCTTGCT at -135 (score 6.2)
  aceA2 (Rpic_0542): Isocitrate lyase (EC 4.1.3.1)
Operon aceA2
  Site: TCTTATGTCTTATATAAGACCTTGCT at -135 (score 6.2)
  aceA2 (Rpic_4801): Isocitrate lyase (EC 4.1.3.1)
Operon aceA
  Site: TCTACACTCTTATATAAGACATATGA at -127 (score 6.2)
  aceA (Rpic_1232): Isocitrate lyase (EC 4.1.3.1)
Operon icd
  Site: TCTTGTGTCTTATATAAGAGTTGCGG at -194 (score 5.5)
  icd (Rpic_2752): Isocitrate dehydrogenase [NADP] (EC 1.1.1.42)
Operon acnB
  Sites: GTTTAACTCTTATATAAGATATAAGA at -134 (score 6.2); TCTTATATAAGATATAAGACATTTGA at -127 (score 5.8)
  acnB (Rpic_4479): Aconitate hydratase 2 (EC 4.2.1.3)
Operon acnB
  Sites: GCTTGACTCTTATATAAGATATAAGA at -135 (score 6.2); TCTTATATAAGATATAAGACATTTGA at -128 (score 5.8)
  acnB (Rpic_4553): Aconitate hydratase 2 (EC 4.2.1.3)
